MNXR116169: pyridoxol 5-dehydrogenase

Reaction: isopyridoxal + a reduced two electron carrier = pyridoxine + Acceptor
Not balanced or not checked.
Compounds:
- isopyridoxal (MNXM3037; chebi:17889), C8H9NO3, charge 0, SMILES CC1=C(O)C(CO)=C(C=O)C=N1
- a reduced two electron carrier (MNXM36; metacycM:Donor-H2), H4*, charge 0, SMILES [H][*]([H])([H])[H]
- pyridoxine (MNXM419; chebi:16709), C8H11NO3, charge 0, SMILES CC1=NC=C(CO)C(CO)=C1O
- Acceptor (MNXM8975; keggC:C00028)
EC numbers: 1.1.99.9 (pyridoxine 5-dehydrogenase)

The same reaction in each source database:
- MetaCyc PYRIDOXINE-5-DEHYDROGENASE-RXN: pyridoxine + an oxidized electron carrier => isopyridoxal + a reduced two electron carrier
- ModelSEED rxn20641 (pyridoxol 5-dehydrogenase; PYRIDOXINE-5-DEHYDROGENASE-RXN.c; pyridoxal-5-dehydrogenase; pyridoxin 5-dehydrogenase; pyridoxine 5'-dehydrogenase; pyridoxine 5-dehydrogenase; pyridoxine dehydrogenase; pyridoxine:(acceptor) 5-oxidoreductase; pyridoxine:acceptor 5-oxidoreductase): Pyridoxol + Acceptor = Isopyridoxal + Donor-H2
